cobalt-precorrin-8 methylmutase
Rhea reaction RHEA:16209

Enzyme classification: EC 5.4.99.60, cobalt-precorrin-8 methylmutase
Equation: Co-precorrin-8X = cob(II)yrinate
Left side:
- Co-precorrin-8X [cobalt-precorrin-8(6−)]: CHEBI:70792; formula C45H52CoN4O14, charge -6; SMILES CC1=C2[C@@H](CCC(=O)[O-])[C@](C)(CC(=O)[O-])[C@]3(C)[C@H]4[C@H](CC(=O)[O-])[C@@](C)(CCC(=O)[O-])C5=[N+]4[Co-2]4(N23)[N+]2=C1[C@@](C)(CC(=O)[O-])C(CCC(=O)[O-])=C2C[C@@]1(C)C(C)=C(CCC(=O)[O-])C(=[N+]14)C5C
Right side:
- cob(II)yrinate [cob(II)yrinate(6−)]: CHEBI:58894; formula C45H52CoN4O14, charge -6; SMILES C/C1=C2/N([Co+])[C@H]([C@H](CC(=O)[O-])[C@@]2(C)CCC(=O)[O-])[C@]2(C)N=C(/C(C)=C3\N=C(/C=C4\N=C1[C@@H](CCC(=O)[O-])C4(C)C)[C@@H](CCC(=O)[O-])[C@]3(C)CC(=O)[O-])[C@@H](CCC(=O)[O-])[C@]2(C)CC(=O)[O-]
Reaction SMILES (left to right): [H][C@]12[C@H](CC(=O)[O-])[C@@](C)(CCC(=O)[O-])C3=[N+]1[Co-2]14N5/C(=C(/C)C6=[N+]1C(=C(CCC(=O)[O-])[C@]6(C)CC(=O)[O-])C[C@@]1(C)C(C)=C(CCC(=O)[O-])C(=[N+]14)C3C)[C@@H](CCC(=O)[O-])[C@](C)(CC(=O)[O-])[C@@]52C>>[H][C@@]12[C@H](CC(=O)[O-])[C@@](C)(CCC(=O)[O-])/C(=C(\C)C3=N/C(=C\C4=N/C(=C(C)\C5=N\[C@]1(C)[C@@](C)(CC(=O)[O-])[C@@H]5CCC(=O)[O-])[C@@](C)(CC(=O)[O-])[C@@H]4CCC(=O)[O-])C(C)(C)[C@@H]3CCC(=O)[O-])N2[Co+]
Status: approved, chemically balanced.
Gene Ontology function: GO:0043778 cobalt-precorrin-8 methylmutase activity
Cross-references: MetaCyc RXN-8768; KEGG R05814

Enzymes curated in Swiss-Prot (7 proteins, 7 organisms):
- Priestia megaterium (Bacillus megaterium): cbiC, Cobalt-precorrin-8 methylmutase (O87692; experimental; PMID:23922391)
- Archaeoglobus fulgidus (strain ATCC 49558 / DSM 4304 / JCM 9628 / NBRC 100126 / VC-16): cbiHC, Cobalamin biosynthesis protein CbiHC (O29534)
- Leptospira interrogans serogroup Icterohaemorrhagiae serovar Lai (strain 56601): cbiC, Cobalt-precorrin-8 methylmutase (Q8EXP7)
- Methanocaldococcus jannaschii (strain ATCC 43067 / DSM 2661 / JAL-1 / JCM 10045 / NBRC 100440) (Methanococcus jannaschii): cbiC, Cobalt-precorrin-8 methylmutase (Q58340)
- Methanothermobacter thermautotrophicus (strain ATCC 29096 / DSM 1053 / JCM 10044 / NBRC 100330 / Delta H) (Methanobacterium thermoautotrophicum): cbiC, Cobalt-precorrin-8 methylmutase (O26329)
- Salmonella typhimurium (strain LT2 / SGSC1412 / ATCC 700720): cbiC, Cobalt-precorrin-8 methylmutase (Q05601)
- Synechocystis sp. (strain ATCC 27184 / PCC 6803 / Kazusa): cbiC, Cobalt-precorrin-8 methylmutase (P74304)

Literature: PMID:16427313, PMID:23922391
